Protein complexes predicted from mass spectrometry experiments, hu.MAP 3.0, confidence level 6 of 6 (1 is the highest)
Organism: Homo sapiens
Each line gives the genes, then the name.

SEC24D, SEC24A, SEC24B, SEC24C, SEC23A, SEC23B, KIAA1217, HSCB, PRRC1, RUBCNL, SRA1, TRPC5 -> Complex 11237.1
SYNGR3, MMP3, MMP10, LMAN1, MMEL1, TIGD7, TMEM59, NSG2 -> Complex 11238.1
PLAC8L1, SPRY2, FAM135B, ZDHHC13, ZDHHC17, ACRBP, RIN3, SPRY4, DNAJC5, FN3KRP, PLSCR4, DNAJC5B -> Complex 11239.1
PEPD, CASP3, SLC35A1 -> Complex 11240.1
BAX, BCL2L15, BCL2L10 -> Complex 11241.1
GPANK1, POU4F3, TTC19, HDGFL3 -> Complex 11242.1
MSH3, EMX2 -> Complex 11243.1
MT-ND3, GUK1, TRMT5, FAHD1, TRIT1 -> Complex 11244.1
REG3A, WFDC2, REG3G -> Complex 11245.1
EIF3CL, EIF3F, EIF3D, EIF3H, EIF3G, EIF3J, EIF3B, EIF3E, EIF4A1, EIF4G2, EIF4G1, EIF3I, EIF3A, EIF4A2, JOSD1, TUSC1, CERKL, PRRC2B, EIF3M, GSTA5, EIF3C, IBTK, EIF3K, EIF3L -> Complex 11246.1
TSPAN11, SPATA31D3, ULBP1 -> Complex 11247.1
TBKBP1, ANGPT1, BBLN, ANGPT4 -> Complex 11248.1
NAE1, ZHX1-C8orf76, SENP8, Q9HBA9 -> Complex 11249.1
C20orf203, UTP4, CNRIP1 -> Complex 11250.1
LRIT3, CMTM4 -> Complex 11251.1
ARHGEF16, DPP8, ISYNA1, IRAK3 -> Complex 11252.1
KBTBD8, KLHL29, GAN -> Complex 11253.1
GNB5, RGS6, RGS7, PRPF40B -> Complex 11254.1
ACLY, KLHDC9 -> Complex 11255.1
MFN2, UQCC6, MARCHF5, OR12D3, CACFD1 -> Complex 11256.1
AXIN1, FRAT2, GSK3A, GSK3B, RCAN1, FRAT1, RILPL2, CATSPER2, GSKIP, AXIN2 -> Complex 11257.1
MFN2, UQCC6, MARCHF5, OR12D3 -> Complex 11258.1
UQCC4, COX20, UQCC2, UQCC1 -> Complex 11259.1
VWC2L, ERI3, STAT6, NCOA1, SPX -> Complex 11260.1
NKTR, ZNF311, ZNF786, TOPORS -> Complex 11261.1
RNASE1, TSKS, ZNF214 -> Complex 11262.1
CEP120, HYLS1, DONSON -> Complex 11263.1
MPPED1, PHKG2, PHKA2, PHKA1, PHKG1, SLC35G1, PHKB, ARL5A -> Complex 11264.1
ZFY, ZFX, CENPI, NSD1 -> Complex 11265.1
KIF5C, MYCL, KIF5B, KLC1, KIF5A, KLC3, SYNE4, KLC2, KLC4 -> Complex 11266.1
ZAR1L, BCL2L11, BCL2, BAX, BCL2L1, MCL1, BIK, PMAIP1, BAK1, MIIP, BCL2L15, BAD, TNIP3, BBC3, BCL2L10 -> Complex 11267.1
NFX1, FNDC3B, OR6T1 -> Complex 11268.1
PAX6, KCNC1, KCNC4, KCNC3, DCAF4L2, TNS1 -> Complex 11269.1
DLG4, MPP3, ABLIM2, CRB3 -> Complex 11270.1
CLUH, DCAF8L2, DDB1, DCAF4L2, MCEE -> Complex 11271.1
NBN, MRE11, CFAP161, RAD50 -> Complex 11272.1
SPATA31D3, SLC39A5, UNC5B, SCARF2, ULBP3, ULBP1, CYSTM1, SLAMF8, LRFN1 -> Complex 11273.1
SCG5, FABP4, L1TD1, CHAC1, RNF6 -> Complex 11274.1
ENTPD5, H6PD, TCN2, POGLUT1, B3GALNT2, PPT2 -> Complex 11275.1
UBB, PCTP -> Complex 11276.1
